Epidermal growth factor receptor signaling pathway 7 (Mouse)
Organism: Mus musculus
Type: Gene Ontology causal activity model
Sourced from: gomodel: R-HSA-177929

Activities in causal order:
1. receptor ligand activity, enabled by Hbegf [sequence orthology: PMID 8702723]
   occurs in: extracellular region [PMID 8702723]
   part of: epidermal growth factor receptor signaling pathway [PMID 8702723]
   directly positively regulates (+) step 2 (Egfr transmembrane receptor protein tyrosine kinase activity) [sequence orthology: PMID 8702723]

2. transmembrane receptor protein tyrosine kinase activity, enabled by Egfr [direct assay: PMID 8702723]
   occurs in: plasma membrane [PMID 8702723]
   part of: epidermal growth factor receptor signaling pathway [PMID 8702723]

Gene products: Egfr, Hbegf